Pyruvate Metabolism in Escherichia coli 536
Subsystem of iECP_1309, a genome-scale metabolic model of Escherichia coli 536. It holds 11 reactions and 27 genes.

1. Acetate kinase, EC 2.7.2.15, 2.7.2.1
   Acetate + ATP ⇌ Acetyl phosphate + ADP  (cytosol)
   Genes: ECP_3208 or ECP_2335 or ECP_1793
   Rhea 11354, 11355; KEGG R00315; MetaNetX MNXR95269

2. Phosphotransacetylase, EC 2.3.1.8
   Acetyl-CoA + Phosphate ⇌ Acetyl phosphate + CoA  (cytosol)
   Genes: ECP_2336 or ECP_2470
   Rhea 19521, 19523; KEGG R00230; MetaNetX MNXR103319

3. Acetyl-CoA synthetase, EC 6.2.1.1
   Acetate + ATP + CoA → Acetyl-CoA + AMP + Diphosphate  (cytosol)
   Genes: ECP_4301
   Rhea 23179, 23178; KEGG R00235; MetaNetX MNXR95413

4. Acetaldehyde dehydrogenase (acetylating), EC 1.2.1.10
   Acetaldehyde + CoA + NAD+ ⇌ Acetyl-CoA + H+ + NADH  (cytosol)
   Genes: ECP_1287
   Rhea 23290, 23291; KEGG R00228; MetaNetX MNXR95210

5. Pyruvate synthase
   CoA + 2 Flavodoxin semi oxidized + Pyruvate ⇌ Acetyl-CoA + CO2 + 2 Flavodoxin reduced + H+  (cytosol)
   Genes: (ECP_0705 and ECP_1403) or (ECP_2888 and ECP_1403)
   MetaNetX MNXR103064

6. Alcohol dehydrogenase (ethanol), EC 1.1.1.71, 1.1.1.1
   Ethanol + NAD+ ⇌ Acetaldehyde + H+ + NADH  (cytosol)
   Genes: ECP_1480 or ECP_1287 or ECP_0421
   Rhea 25292, 25290; KEGG R00754; MetaNetX MNXR95725

7. D-lactate dehydrogenase, EC 1.1.1.28
   D-Lactate + NAD+ ⇌ H+ + NADH + Pyruvate  (cytosol)
   Genes: ECP_2172 or ECP_1406
   Rhea 16370, 16371; KEGG R00704; MetaNetX MNXR101037

8. Pyruvate formate lyase, EC 2.3.1.54
   CoA + Pyruvate → Acetyl-CoA + Formate  (cytosol)
   Genes: (ECP_0913 and ECP_3207) or (ECP_0913 and ECP_3207) or (ECP_4164 and ECP_4165) or ((ECP_0913 and ECP_3207) and ECP_2581)
   Rhea 11847, 11845; KEGG R00212; MetaNetX MNXR102514

9. Formate-hydrogen lyase
   Formate + H+ → CO2 + Hydrogen  (cytosol)
   Genes: fdhF and (ECP_2682 and ECP_2683 and ECP_2684 and ECP_2685 and ECP_2686 and ECP_2687)
   Rhea 27611, 27610; MetaNetX MNXR99594 Closed in the default model.

10. Pyruvate flavodoxin oxidoreductase, EC 1.2.7.-, 1.2.7.1
   CoA + Flavodoxin (oxidized) - obsolete + H+ + Pyruvate → Acetyl-CoA + CO2 + Flavodoxin (reduced) - obsolete  (cytosol)
   Genes: (ECP_0705 and ECP_1403) or (ECP_2888 and ECP_1403)
   KEGG R10866; MetaNetX MNXR102515

11. Oxaloacetate decarboxylase, EC 4.1.1.3, 1.1.1.38, 1.1.1.40
   H+ + Oxaloacetate → CO2 + Pyruvate  (cytosol)
   Genes: ECP_1794
   Rhea 15641, 15642; KEGG R00217; MetaNetX MNXR102097